Kinetic measurements of one enzymatic reaction (part 1 of 3)
Aeropyrum pernix: glucose-6-phosphate isomerase (EC 5.3.1.9), pgi/pmi (Q9YE01). Source: Bifunctional phosphoglucose/phosphomannose isomerases from the Archaea Aeropyrum pernix and Thermoplasma acidophilum constitute a novel enzyme family within the phosphoglucose isomerase superfamily (PMID 14551194).
  D-Fructose 6-phosphate => D-Glucose 6-phosphate; rate law Michaelis-Menten; pH 7.4, 80 °C; concentration(D-Fructose 6-phosphate) 0.005 M, Km(D-Fructose 6-phosphate) 0.00044 ± 0.0001 M, Vmax 0.00325 ± 0.00025 katal g^-1
  D-Glucose 6-phosphate => D-Fructose 6-phosphate; rate law Michaelis-Menten; pH 7, 80 °C; Km(D-Glucose 6-phosphate) 0.0035 ± 0.0005 M, Vmax 0.003767 ± 0.0004333 katal g^-1, concentration(D-Glucose 6-phosphate) 0 to 0.02 M, concentration(unknown compound) 0.072 mg/ml
  D-Fructose 6-phosphate => D-Glucose 6-phosphate; rate law Michaelis-Menten; pH 7.4, 50 °C; concentration(D-Fructose 6-phosphate) 0.005 M, Km(D-Fructose 6-phosphate) 0.00021 ± 5e-05 M, Vmax 0.0009834 ± 5e-05 katal g^-1
Archaeoglobus fulgidus: glucose-6-phosphate isomerase (EC 5.3.1.9).
  D-Fructose 6-phosphate => D-Glucose 6-phosphate; rate law Inhibition; recombinant; pH 7.4, 50 °C; Ki(6-Phospho-D-gluconate) 0.00067 M, concentration(D-Fructose 6-phosphate) 0.005 M
  D-Fructose 6-phosphate => D-Glucose 6-phosphate; recombinant; pH 7.4, 70 °C; Vmax 0.0001033 katal g^-1, Ki(Ethylenediaminetetraacetic acid) 0.097 M, concentration(Mn2+) 5e-06 to 0.003 M, Km(Mn2+) 8.1e-05 M, concentration(D-Fructose 6-phosphate) 0.005 M, concentration(Ethylenediaminetetraacetic acid) 0.5 M
  D-Fructose 6-phosphate => D-Glucose 6-phosphate; recombinant; pH 7.4, 70 °C; concentration(D-Fructose 6-phosphate) 0.005 M, Km(Zn2+) 4.6e-05 M, concentration(Ethylenediaminetetraacetic acid) 0.5 M, Ki(Ethylenediaminetetraacetic acid) 0.097 M, Vmax 3e-05 katal g^-1, concentration(Zn2+) 5e-06 to 0.003 M
Archaeoglobus fulgidus: glucose-6-phosphate isomerase (EC 5.3.1.9). Source: Cupin-type phosphoglucose isomerases (Cupin-PGIs) constitute a novel metal-dependent PGI family representing a convergent line of PGI evolution (PMID 15716432).
  D-Glucose 6-phosphate => D-Fructose 6-phosphate; rate law Michaelis-Menten; recombinant; pH 7.4, 50 °C; Vmax 0.0001417 katal g^-1, Km(D-Glucose 6-phosphate) 0.0006 M, concentration(D-Glucose 6-phosphate) 0.0001 to 0.015 M
  D-Fructose 6-phosphate => D-Glucose 6-phosphate; rate law Michaelis-Menten; recombinant; pH 7.4, 50 °C; concentration(D-Fructose 6-phosphate) 0.005 M, Km(D-Fructose 6-phosphate) 0.0006 M, Vmax 0.0005 katal g^-1
  D-Fructose 6-phosphate => D-Glucose 6-phosphate; inhibited by Sorbitol 6-phosphate; rate law Inhibition; recombinant; pH 7.4, 50 °C; concentration(D-Fructose 6-phosphate) 0.005 M, Ki(Sorbitol 6-phosphate) 0.0007 M
  D-Fructose 6-phosphate => D-Glucose 6-phosphate; inhibited by Ethylenediaminetetraacetic acid; cofactor Ni2+; recombinant; pH 7.4, 70 °C; concentration(Ethylenediaminetetraacetic acid) 0.5 M, Vmax 0.0001167 katal g^-1, Km(Ni2+) 3.7e-05 M, concentration(Ni2+) 5e-06 to 0.003 M, concentration(D-Fructose 6-phosphate) 0.005 M, Ki(Ethylenediaminetetraacetic acid) 0.097 M
  D-Fructose 6-phosphate => D-Glucose 6-phosphate; inhibited by Ethylenediaminetetraacetic acid; cofactor Fe2+; recombinant; pH 7.4, 70 °C; concentration(D-Fructose 6-phosphate) 0.005 M, Ki(Ethylenediaminetetraacetic acid) 0.097 M, Vmax 4.667e-05 katal g^-1, Km(Fe2+) 7e-06 M, concentration(Fe2+) 5e-06 to 0.003 M, concentration(Ethylenediaminetetraacetic acid) 0.5 M
Aspergillus niger: glucose-6-phosphate isomerase (EC 5.3.1.9), pgiA (Q874Q4). Source: Characterization of Aspergillus niger phosphoglucose isomerase. Use for quantitative determination of erythrose 4-phosphate (PMID 10385009).
  D-Glucose 6-phosphate => D-Fructose 6-phosphate; rate law Michaelis-Menten; pH 7.5, 30 °C; Km(D-Glucose 6-phosphate) 0.00048 M, concentration(unknown compound) 5e-05 mg/ml, concentration(D-Glucose 6-phosphate) 0.0003 to 0.02 M, Vmax 0.009 mol s^-1 g^-1
  D-Glucose 6-phosphate => D-Fructose 6-phosphate; rate law Michaelis-Menten; pH 7, 30 °C; Km(D-Glucose 6-phosphate) 0.0005 M, concentration(unknown compound) 5e-05 mg/ml, Vmax 0.0085 mol s^-1 g^-1, concentration(D-Glucose 6-phosphate) 0.0003 to 0.02 M
  D-Glucose 6-phosphate => D-Fructose 6-phosphate; rate law Michaelis-Menten; pH 6.5, 30 °C; Km(D-Glucose 6-phosphate) 0.00053 M, concentration(unknown compound) 5e-05 mg/ml, concentration(D-Glucose 6-phosphate) 0.0003 to 0.02 M, Vmax 0.006333 mol s^-1 g^-1
  D-Fructose 6-phosphate => D-Glucose 6-phosphate; rate law Michaelis-Menten; pH 6.5, 30 °C; Vmax 0.007 mol s^-1 g^-1, Km(D-Fructose 6-phosphate) 0.00028 M, concentration(D-Fructose 6-phosphate) 0.0003 to 0.01 M, concentration(unknown compound) 5e-05 mg/ml
  D-Fructose 6-phosphate => D-Glucose 6-phosphate; rate law Michaelis-Menten; pH 7, 30 °C; concentration(unknown compound) 5e-05 mg/ml, concentration(D-Fructose 6-phosphate) 0.0003 to 0.01 M, Km(D-Fructose 6-phosphate) 0.00032 M, Vmax 0.01017 mol s^-1 g^-1
  D-Fructose 6-phosphate => D-Glucose 6-phosphate; rate law Michaelis-Menten; pH 7.5, 30 °C; Vmax 0.012 mol s^-1 g^-1, concentration(D-Fructose 6-phosphate) 0.0003 to 0.01 M, Km(D-Fructose 6-phosphate) 0.00032 M, concentration(unknown compound) 5e-05 mg/ml
  D-Fructose 6-phosphate => D-Glucose 6-phosphate; inhibited by 6-Phosphogluconate; rate law Competitive inhibition; pH 7.5, 30 °C; Ki(6-Phosphogluconate) 0.00029 M, concentration(D-Fructose 6-phosphate) 0.005 M
  D-Glucose 6-phosphate => D-Fructose 6-phosphate; inhibited by 6-Phosphogluconate; rate law Competitive inhibition; pH 7.5, 30 °C; concentration(D-Glucose 6-phosphate) 0.005 M, Ki(6-Phosphogluconate) 0.00019 M
  D-Glucose 6-phosphate => D-Fructose 6-phosphate; inhibited by D-Erythrose 4-phosphate; rate law Competitive inhibition; pH 7.5, 30 °C; concentration(D-Erythrose 4-phosphate) 0 to 4.4e-06 M, Ki(D-Erythrose 4-phosphate) 8e-07 M, concentration(D-Glucose 6-phosphate) 0.005 M
  D-Fructose 6-phosphate => D-Glucose 6-phosphate; inhibited by D-Erythrose 4-phosphate; rate law Competitive inhibition; pH 7.5, 30 °C; concentration(D-Fructose 6-phosphate) 0.005 M, Ki(D-Erythrose 4-phosphate) 1.1e-06 M, concentration(D-Erythrose 4-phosphate) 0 to 4.4e-06 M
Bacillus caldotenax: glucose-6-phosphate isomerase (EC 5.3.1.9). Source: Effect of ATP on glucose-6-phosphate isomerase from Bacillus caldotenax (PMID 7115730).
  D-Glucose 6-phosphate => D-Fructose 6-phosphate; inhibited by Phosphoenolpyruvate; rate law Competitive inhibition; pH 7, 65 °C; Ki(Phosphoenolpyruvate) 0.0007 M, concentration(Phosphoenolpyruvate) 0.001 to 0.02 M
  D-Glucose 6-phosphate => D-Fructose 6-phosphate; inhibited by 6-Phosphogluconate; rate law Competitive inhibition; pH 7, 65 °C; concentration(6-Phosphogluconate) 0.001 to 0.02 M, Ki(6-Phosphogluconate) 3e-05 M
  D-Glucose 6-phosphate => D-Fructose 6-phosphate; inhibited by Glycerate 3-phosphate; rate law Competitive inhibition; pH 7, 65 °C; Ki(Glycerate 3-phosphate) 0.0014 M, concentration(Glycerate 3-phosphate) 0.001 to 0.02 M
  D-Glucose 6-phosphate => D-Fructose 6-phosphate; inhibited by ATP; rate law Competitive inhibition; pH 7, 65 °C; Ki(ATP) 0.0021 M, concentration(ATP) 0.001 to 0.02 M
  D-Glucose 6-phosphate => D-Fructose 6-phosphate; inhibited by Phosphate; rate law Competitive inhibition; pH 7, 65 °C; concentration(Phosphate) 0.001 to 0.02 M, Ki(Phosphate) 0.0085 M
  D-Glucose 6-phosphate => D-Fructose 6-phosphate; inhibited by ATP; rate law Competitive inhibition; pH 7, 57 °C; concentration(ATP) 0.001 to 0.02 M, Ki(ATP) 0.0041 M
  D-Glucose 6-phosphate => D-Fructose 6-phosphate; inhibited by ATP; rate law Competitive inhibition; pH 7, 50 °C; concentration(ATP) 0.001 to 0.02 M, Ki(ATP) 0.0066 M
  D-Glucose 6-phosphate => D-Fructose 6-phosphate; inhibited by ATP; rate law Competitive inhibition; pH 7, 45 °C; Ki(ATP) 0.0131 M, concentration(ATP) 0.001 to 0.02 M
Bacillus caldotenax: glucose-6-phosphate isomerase (EC 5.3.1.9). Source: Negative cooperativity in pyridoxal 5`-phosphate binding and enzyme activity of 6-phosphoglucose isomerase from Bacillus caldotenax (PMID 7202723).
  D-Glucose 6-phosphate => D-Fructose 6-phosphate; rate law Hill Cooperativity; pH 7, 30 °C; concentration(D-Glucose 6-phosphate) 0.001 to 0.1 M, S_half(D-Glucose 6-phosphate) 0.0014 M, Hill coefficient(D-Glucose 6-phosphate) 0.73
  D-Fructose 6-phosphate => D-Glucose 6-phosphate; rate law Hill Cooperativity; pH 7, 30 °C; Hill coefficient(D-Fructose 6-phosphate) 0.7, concentration(D-Fructose 6-phosphate) 2.5e-05 to 0.1 M, S_half(D-Fructose 6-phosphate) 5e-05 M
  D-Glucose 6-phosphate => D-Fructose 6-phosphate; rate law Hill Cooperativity; pH 7, 65 °C; concentration(D-Glucose 6-phosphate) 0.001 to 0.1 M, S_half(D-Glucose 6-phosphate) 0.0044 M, Hill coefficient(D-Glucose 6-phosphate) 0.86
  D-Glucose 6-phosphate => D-Fructose 6-phosphate; inhibited by Pyridoxal phosphate; rate law Hill Cooperativity; pH 7, 65 °C; Hill coefficient(Pyridoxal phosphate) 0.82, S_half(Pyridoxal phosphate) 0.0013 M
  D-Fructose 6-phosphate => D-Glucose 6-phosphate; inhibited by Pyridoxal phosphate; rate law Hill Cooperativity; pH 7, 30 °C; Hill coefficient(D-Fructose 6-phosphate) 0.71
  D-Fructose 6-phosphate => D-Glucose 6-phosphate; inhibited by Pyridoxal phosphate; rate law Hill Cooperativity; pH 7, 30 °C; Hill coefficient(D-Fructose 6-phosphate) 0.8
  D-Fructose 6-phosphate => D-Glucose 6-phosphate; inhibited by Pyridoxal phosphate; rate law Hill Cooperativity; pH 7, 30 °C; Hill coefficient(D-Fructose 6-phosphate) 0.95
Bos taurus: glucose-6-phosphate isomerase (EC 5.3.1.9).
  D-Glucose 6-phosphate => D-Fructose 6-phosphate; Ki(Ribose 5-phosphate) 0.00042 ± 7e-05 M, Ki(6-Phosphogluconate) 9e-05 ± 3e-05 M, kcat 2400 s^-1, Ki(Ribulose 5-phosphate) 6e-05 ± 1e-05 M, Km(D-Glucose 6-phosphate) 0.00051 ± 7e-05 M
  D-Glucose 6-phosphate => D-Fructose 6-phosphate; kcat 2600 s^-1, Ki(Ribose 5-phosphate) 0.00039 ± 7e-05 M, Ki(6-Phosphogluconate) 6e-05 ± 2e-05 M, Km(D-Glucose 6-phosphate) 0.00046 ± 3e-05 M, Ki(Ribulose 5-phosphate) 0.00013 ± 3e-05 M
  D-Glucose 6-phosphate => D-Fructose 6-phosphate; Ki(Ribose 5-phosphate) 0.00051 ± 7e-05 M, Ki(6-Phosphogluconate) 4e-05 ± 1e-05 M, Km(D-Glucose 6-phosphate) 0.00058 ± 1e-05 M, kcat 2750 s^-1, Ki(Ribulose 5-phosphate) 0.00021 ± 3e-05 M
  D-Glucose 6-phosphate => D-Fructose 6-phosphate; Km(D-Glucose 6-phosphate) 0.00045 ± 3e-05 M, Ki(6-Phosphogluconate) 6e-05 ± 2e-05 M, Ki(Ribose 5-phosphate) 0.00055 ± 7e-05 M, Ki(Ribulose 5-phosphate) 0.00012 ± 3e-05 M, kcat 2000 s^-1
  D-Fructose 6-phosphate => D-Glucose 6-phosphate; Ki(Ribulose 5-phosphate) 0.00014 ± 3e-05 M, kcat 1900 s^-1, Ki(6-Phosphogluconate) 8e-05 ± 3e-05 M, Ki(Ribose 5-phosphate) 0.00021 ± 2e-05 M, Km(D-Fructose 6-phosphate) 9e-05 ± 9e-06 M, Ki(Phosphate) 0.0082 ± 0.0007 M
  D-Fructose 6-phosphate => D-Glucose 6-phosphate; Ki(Ribose 5-phosphate) 0.0003 ± 3e-05 M, Ki(Phosphate) 0.0078 ± 0.0008 M, Ki(Ribulose 5-phosphate) 0.0002 ± 4e-05 M, Ki(6-Phosphogluconate) 9e-05 ± 6e-05 M, kcat 1800 s^-1, Km(D-Fructose 6-phosphate) 0.00011 ± 1e-06 M
Bos taurus: glucose-6-phosphate isomerase (EC 5.3.1.9), GPI (Q3ZBD7). Source: Molecular basis for the isozymes of bovine glucose-6-phosphate isomerase (PMID 3369868).
  D-Fructose 6-phosphate => D-Glucose 6-phosphate; tissue heart muscle; inhibited by Phosphate, Ribose 5-phosphate, Ribulose 5-phosphate, 6-Phosphogluconate; Ki(Phosphate) 0.008 ± 0.0008 M, Ki(6-Phosphogluconate) 3e-05 ± 1e-05 M, Ki(Ribulose 5-phosphate) 0.00014 ± 2e-05 M, kcat 1550 s^-1, Km(D-Fructose 6-phosphate) 9e-05 ± 8e-06 M, Ki(Ribose 5-phosphate) 0.0003 ± 3e-05 M
  D-Fructose 6-phosphate => D-Glucose 6-phosphate; tissue heart muscle; inhibited by 6-Phosphogluconate, Ribulose 5-phosphate, Phosphate, Ribose 5-phosphate; Ki(6-Phosphogluconate) 7e-05 ± 3e-05 M, kcat 1500 s^-1, Ki(Ribose 5-phosphate) 0.00024 ± 3e-05 M, Ki(Ribulose 5-phosphate) 0.00022 ± 4e-05 M, Km(D-Fructose 6-phosphate) 0.0001 ± 1e-06 M, Ki(Phosphate) 0.0094 ± 0.0009 M
Conger conger: glucose-6-phosphate isomerase (EC 5.3.1.9).
  D-Fructose 6-phosphate => D-Glucose 6-phosphate; 30 °C; Km(D-Fructose 6-phosphate) 0.00037 M
Conger conger: glucose-6-phosphate isomerase (EC 5.3.1.9). Source: Isolation and characterization of tissue-specific isozymes of glucosephosphate isomerase from catfish and conger (PMID 1158881).
  D-Fructose 6-phosphate => D-Glucose 6-phosphate; tissue liver; 30 °C; Km(D-Fructose 6-phosphate) 0.00035 M
Daphnia magna: glucose-6-phosphate isomerase (EC 5.3.1.9). Source: Purification and characterization of phosphoglucose isomerase allozymes from Daphnia magna (PMID 11728637).
  D-Fructose 6-phosphate => D-Glucose 6-phosphate; pKa 6.76 ± 0.03, pKa 9.96 ± 0.06, Vmax 0.004833 ± 8.333e-05 mol s^-1 g^-1, concentration(D-Fructose 6-phosphate) 7e-05 to 0.0035 M
  D-Fructose 6-phosphate => D-Glucose 6-phosphate; pKa 9.97 ± 0.07, pKa 6.81 ± 0.03, concentration(D-Fructose 6-phosphate) 7e-05 to 0.0035 M, Vmax 0.007167 ± 0.00015 mol s^-1 g^-1
Entamoeba histolytica: glucose-6-phosphate isomerase (EC 5.3.1.9).
  D-Fructose 6-phosphate => D-Glucose 6-phosphate; rate law Michaelis-Menten; recombinant; pH 8, 37 °C; Vmax 0.01033 ± 0.001533 mol s^-1 g^-1, concentration(D-Fructose 6-phosphate) 0.0001 to 0.008 M, kcat/Km(D-Fructose 6-phosphate) 2.7e-06 M^-1 s^-1, Km(D-Fructose 6-phosphate) 0.00048 ± 6.3e-05 M, kcat 1313 s^-1
  D-Fructose 6-phosphate => D-Glucose 6-phosphate; rate law Michaelis-Menten; recombinant; pH 6, 37 °C; Vmax 0.003033 ± 0.0005333 mol s^-1 g^-1, Km(D-Fructose 6-phosphate) 0.00046 ± 3e-05 M, concentration(D-Fructose 6-phosphate) 0.0001 to 0.008 M, kcat 385 s^-1, kcat/Km(D-Fructose 6-phosphate) 8.4e-07 M^-1 s^-1
  D-Glucose 6-phosphate => D-Fructose 6-phosphate; rate law Michaelis-Menten; recombinant; pH 8, 37 °C; concentration(D-Glucose 6-phosphate) 0.0001 to 0.0075 M, Vmax 0.01013 ± 0.001783 mol s^-1 g^-1, Km(D-Glucose 6-phosphate) 0.00075 M, kcat/Km(D-Glucose 6-phosphate) 1.7e-06 M^-1 s^-1, kcat 1288 s^-1
  D-Glucose 6-phosphate => D-Fructose 6-phosphate; rate law Michaelis-Menten; recombinant; pH 6, 37 °C; kcat 830 s^-1, Km(D-Glucose 6-phosphate) 0.00061 M, kcat/Km(D-Glucose 6-phosphate) 1.4e-06 M^-1 s^-1, concentration(D-Glucose 6-phosphate) 0.0001 to 0.0075 M, Vmax 0.006533 ± 0.002083 mol s^-1 g^-1
Entamoeba histolytica: glucose-6-phosphate isomerase (EC 5.3.1.9), C4M7X4. Source: Glycolysis in Entamoeba histolytica (PMID 15794763).
  D-Fructose 6-phosphate => D-Glucose 6-phosphate; rate law Michaelis-Menten; recombinant; pH 7, 37 °C; Km(D-Fructose 6-phosphate) 0.00013 M, kcat 601 s^-1, concentration(D-Fructose 6-phosphate) 0.0001 to 0.008 M, Vmax 0.004733 ± 0.001517 mol s^-1 g^-1, kcat/Km(D-Fructose 6-phosphate) 4.6e-06 M^-1 s^-1
  D-Glucose 6-phosphate => D-Fructose 6-phosphate; rate law Michaelis-Menten; recombinant; pH 7, 37 °C; kcat 1146 s^-1, kcat/Km(D-Fructose 6-phosphate) 1.7e-06 M^-1 s^-1, concentration(D-Glucose 6-phosphate) 0.0001 to 0.0075 M, Km(D-Glucose 6-phosphate) 0.00066 ± 0.000209 M, Vmax 0.009017 ± 0.003117 mol s^-1 g^-1
Escherichia coli: glucose-6-phosphate isomerase (EC 5.3.1.9), pgi (P0A6T1). Source: Dynamic simulation of an in vitro multi-enzyme system (PMID 17239859).
  D-Glucose 6-phosphate => D-Fructose 6-phosphate; rate law Uni-Uni Reversible using Haldane relationship; recombinant; pH 7.2, 37 °C; Km(D-Glucose 6-phosphate) 0.003 M, Km(D-Fructose 6-phosphate) 0.00016 M, Vmax 0.02518 katal g^-1, Keq 0.3
Fundulus heteroclitus: glucose-6-phosphate isomerase (EC 5.3.1.9).
  D-Fructose 6-phosphate => D-Glucose 6-phosphate; rate law Competitive inhibition; pH 8, 25 °C; specific enz. activity 2.833e-06 katal l^-1, concentration(6-Phospho-D-gluconate) 0 to 5.6e-05 M, concentration(D-Fructose 6-phosphate) 1.35e-05 to 5.4e-05 M, Vmax 0.00689 ± 0.0002867 mol s^-1 g^-1, Km(D-Fructose 6-phosphate) 2.715e-05 ± 2.38e-06 M, Ki(6-Phospho-D-gluconate) 1.359e-05 ± 8.1e-07 M
  D-Fructose 6-phosphate => D-Glucose 6-phosphate; rate law Competitive inhibition; pH 8.5, 25 °C; Km(D-Fructose 6-phosphate) 3.1e-05 ± 3.35e-06 M, Vmax 0.007785 ± 0.0003633 mol s^-1 g^-1, Ki(6-Phospho-D-gluconate) 3.09e-05 ± 2.91e-06 M, specific enz. activity 2.833e-06 katal l^-1, concentration(D-Fructose 6-phosphate) 1.55e-05 to 6.2e-05 M, concentration(6-Phospho-D-gluconate) 0 to 0.000124 M
  D-Fructose 6-phosphate => D-Glucose 6-phosphate; rate law Competitive inhibition; pH 8, 35 °C; specific enz. activity 2.833e-06 katal l^-1, Ki(6-Phospho-D-gluconate) 2.048e-05 ± 1.28e-06 M, Vmax 0.01268 ± 0.000365 mol s^-1 g^-1, concentration(6-Phospho-D-gluconate) 0 to 8e-05 M, Km(D-Fructose 6-phosphate) 3.027e-05 ± 2.3e-06 M, concentration(D-Fructose 6-phosphate) 1.5e-05 to 6e-05 M
  D-Fructose 6-phosphate => D-Glucose 6-phosphate; rate law Competitive inhibition; pH 8, 35 °C; Km(D-Fructose 6-phosphate) 3.735e-05 ± 3.84e-06 M, Ki(6-Phospho-D-gluconate) 3.532e-05 ± 3.2e-06 M, concentration(D-Fructose 6-phosphate) 1.85e-05 to 7.4e-05 M, Vmax 0.006333 ± 0.0002733 mol s^-1 g^-1, specific enz. activity 2.833e-06 katal l^-1, concentration(6-Phospho-D-gluconate) 0 to 0.00014 M
Fundulus heteroclitus: glucose-6-phosphate isomerase (EC 5.3.1.9). Source: The isozymes of glucose-phosphate isomerase (GPI-A2 and GPI-B2) from the teleost fish Fundulus heteroclitus (L.) (PMID 4055792).
  D-Fructose 6-phosphate => D-Glucose 6-phosphate; tissue muscle; inhibited by 6-Phospho-D-gluconate; rate law Competitive inhibition; pH 7, 25 °C; specific enz. activity 2.833e-06 katal l^-1, Km(D-Fructose 6-phosphate) 1.431e-05 ± 3.43e-06 M, concentration(6-Phospho-D-gluconate) 0 to 1.2e-05 M, Vmax 0.003817 ± 0.0003117 mol s^-1 g^-1, concentration(D-Fructose 6-phosphate) 7e-06 to 2.8e-05 M, Ki(6-Phospho-D-gluconate) 2.83e-06 ± 5e-07 M
  D-Fructose 6-phosphate => D-Glucose 6-phosphate; tissue muscle; inhibited by 6-Phospho-D-gluconate; rate law Competitive inhibition; pH 7.5, 25 °C; concentration(D-Fructose 6-phosphate) 1.3e-05 to 5.2e-05 M, Vmax 0.005873 ± 0.0002017 mol s^-1 g^-1, Ki(6-Phospho-D-gluconate) 8.02e-06 ± 5e-07 M, concentration(6-Phospho-D-gluconate) 0 to 3.2e-05 M, specific enz. activity 2.833e-06 katal l^-1, Km(D-Fructose 6-phosphate) 2.566e-05 ± 2.05e-06 M
  D-Fructose 6-phosphate => D-Glucose 6-phosphate; tissue liver; inhibited by 6-Phospho-D-gluconate; rate law Competitive inhibition; pH 7, 25 °C; Km(D-Fructose 6-phosphate) 2.06e-05 ± 2.38e-06 M, concentration(D-Fructose 6-phosphate) 1.05e-05 to 4.2e-05 M, Vmax 0.002258 ± 0.0001067 mol s^-1 g^-1, specific enz. activity 2.833e-06 katal l^-1, Ki(6-Phospho-D-gluconate) 5.8e-06 ± 4.5e-07 M, concentration(6-Phospho-D-gluconate) 0 to 2.4e-05 M
  D-Fructose 6-phosphate => D-Glucose 6-phosphate; tissue liver; inhibited by 6-Phospho-D-gluconate; rate law Competitive inhibition; pH 7.5, 25 °C; concentration(D-Fructose 6-phosphate) 1.05e-05 to 4.2e-05 M, Ki(6-Phospho-D-gluconate) 1.086e-05 ± 1.09e-06 M, specific enz. activity 2.833e-06 katal l^-1, Vmax 0.003163 ± 0.0001683 mol s^-1 g^-1, Km(D-Fructose 6-phosphate) 2.1e-05 ± 2.94e-06 M, concentration(6-Phospho-D-gluconate) 0 to 4.4e-05 M
  D-Fructose 6-phosphate => D-Glucose 6-phosphate; tissue liver; inhibited by 6-Phospho-D-gluconate; rate law Competitive inhibition; pH 8, 25 °C; Ki(6-Phospho-D-gluconate) 2.29e-05 ± 2.75e-06 M, Km(D-Fructose 6-phosphate) 3.356e-05 ± 4.8e-06 M, concentration(6-Phospho-D-gluconate) 0 to 9.2e-05 M, specific enz. activity 2.833e-06 katal l^-1, Vmax 0.004448 ± 0.0002017 mol s^-1 g^-1, concentration(D-Fructose 6-phosphate) 1.7e-05 to 6.8e-05 M
  D-Fructose 6-phosphate => D-Glucose 6-phosphate; tissue liver; inhibited by 6-Phospho-D-gluconate; rate law Competitive inhibition; pH 8.5, 25 °C; concentration(6-Phospho-D-gluconate) 0 to 0.000196 M, specific enz. activity 2.833e-06 katal l^-1, Vmax 0.004663 ± 0.00018 mol s^-1 g^-1, Km(D-Fructose 6-phosphate) 3.451e-05 ± 2.78e-06 M, concentration(D-Fructose 6-phosphate) 1.75e-05 to 7e-05 M, Ki(6-Phospho-D-gluconate) 4.855e-05 ± 3.62e-06 M
  D-Fructose 6-phosphate => D-Glucose 6-phosphate; tissue liver; inhibited by 6-Phospho-D-gluconate; rate law Competitive inhibition; pH 9, 25 °C; specific enz. activity 2.833e-06 katal l^-1, concentration(6-Phospho-D-gluconate) 0 to 0.000264 M, Ki(6-Phospho-D-gluconate) 6.589e-05 ± 6.31e-06 M, Km(D-Fructose 6-phosphate) 3.3e-05 ± 3.33e-06 M, Vmax 0.004333 ± 0.0001617 mol s^-1 g^-1, concentration(D-Fructose 6-phosphate) 1.65e-05 to 6.6e-05 M
  D-Fructose 6-phosphate => D-Glucose 6-phosphate; tissue muscle; inhibited by 6-Phospho-D-gluconate; rate law Competitive inhibition; pH 8, 10 °C; Vmax 0.003038 ± 9.5e-05 mol s^-1 g^-1, Ki(6-Phospho-D-gluconate) 8.23e-06 ± 3.8e-07 M, specific enz. activity 2.833e-06 katal l^-1, concentration(D-Fructose 6-phosphate) 1.2e-05 to 4.8e-05 M, concentration(6-Phospho-D-gluconate) 0 to 3.2e-05 M, Km(D-Fructose 6-phosphate) 2.422e-05 ± 1.52e-06 M
  D-Fructose 6-phosphate => D-Glucose 6-phosphate; tissue muscle; inhibited by 6-Phospho-D-gluconate; rate law Competitive inhibition; pH 8, 15 °C; Ki(6-Phospho-D-gluconate) 1.043e-05 ± 1.36e-06 M, concentration(D-Fructose 6-phosphate) 1.55e-05 to 6.2e-05 M, concentration(6-Phospho-D-gluconate) 0 to 4e-05 M, specific enz. activity 2.833e-06 katal l^-1, Vmax 0.003133 ± 0.000335 mol s^-1 g^-1, Km(D-Fructose 6-phosphate) 3.11e-05 ± 6.29e-06 M
  D-Fructose 6-phosphate => D-Glucose 6-phosphate; tissue muscle; inhibited by 6-Phospho-D-gluconate; rate law Competitive inhibition; pH 8, 20 °C; concentration(D-Fructose 6-phosphate) 1.6e-05 to 6.4e-05 M, concentration(6-Phospho-D-gluconate) 0 to 4e-05 M, Vmax 0.005847 ± 0.0004333 mol s^-1 g^-1, Ki(6-Phospho-D-gluconate) 9.59e-06 ± 8.1e-07 M, Km(D-Fructose 6-phosphate) 3.219e-05 ± 4.37e-06 M, specific enz. activity 2.833e-06 katal l^-1
  D-Fructose 6-phosphate => D-Glucose 6-phosphate; tissue muscle; inhibited by 6-Phospho-D-gluconate; rate law Competitive inhibition; pH 8, 25 °C; Km(D-Fructose 6-phosphate) 2.715e-05 ± 2.38e-06 M, concentration(6-Phospho-D-gluconate) 0 to 5.6e-05 M, Ki(6-Phospho-D-gluconate) 1.359e-05 ± 8.1e-07 M, concentration(D-Fructose 6-phosphate) 1.35e-05 to 5.4e-05 M, Vmax 0.00689 ± 0.0002867 mol s^-1 g^-1, specific enz. activity 2.833e-06 katal l^-1
  D-Fructose 6-phosphate => D-Glucose 6-phosphate; tissue muscle; inhibited by 6-Phospho-D-gluconate; rate law Competitive inhibition; pH 8, 30 °C; Ki(6-Phospho-D-gluconate) 1.779e-05 ± 1.37e-06 M, concentration(D-Fructose 6-phosphate) 1.6e-05 to 6.4e-05 M, Km(D-Fructose 6-phosphate) 3.218e-05 ± 3.34e-06 M, Vmax 0.009563 ± 0.000515 mol s^-1 g^-1, specific enz. activity 2.833e-06 katal l^-1, concentration(6-Phospho-D-gluconate) 0 to 7.2e-05 M
  D-Fructose 6-phosphate => D-Glucose 6-phosphate; tissue muscle; inhibited by 6-Phospho-D-gluconate; rate law Competitive inhibition; pH 8, 40 °C; concentration(D-Fructose 6-phosphate) 1.5e-05 to 6e-05 M, Vmax 0.01537 ± 0.00063 mol s^-1 g^-1, Km(D-Fructose 6-phosphate) 4.791e-05 ± 4.31e-06 M, Ki(6-Phospho-D-gluconate) 4.233e-05 ± 3.05e-06 M, concentration(6-Phospho-D-gluconate) 0 to 8e-05 M, specific enz. activity 2.833e-06 katal l^-1
  D-Fructose 6-phosphate => D-Glucose 6-phosphate; tissue liver; inhibited by 6-Phospho-D-gluconate; rate law Competitive inhibition; pH 8, 10 °C; specific enz. activity 2.833e-06 katal l^-1, Km(D-Fructose 6-phosphate) 2.197e-05 ± 1.7e-06 M, Vmax 0.000841 ± 2.767e-05 mol s^-1 g^-1, concentration(D-Fructose 6-phosphate) 1.1e-05 to 4.4e-05 M, concentration(6-Phospho-D-gluconate) 0 to 5.2e-05 M, Ki(6-Phospho-D-gluconate) 1.33e-05 ± 8.7e-07 M
  D-Fructose 6-phosphate => D-Glucose 6-phosphate; tissue liver; inhibited by 6-Phospho-D-gluconate; rate law Competitive inhibition; pH 8, 15 °C; concentration(6-Phospho-D-gluconate) 0 to 5.2e-05 M, Ki(6-Phospho-D-gluconate) 1.264e-05 ± 9.9e-07 M, Vmax 0.00138 ± 7.933e-05 mol s^-1 g^-1, Km(D-Fructose 6-phosphate) 2.191e-05 ± 7.66e-06 M, concentration(D-Fructose 6-phosphate) 1.1e-05 to 4.4e-05 M, specific enz. activity 2.833e-06 katal l^-1
  D-Fructose 6-phosphate => D-Glucose 6-phosphate; tissue liver; inhibited by 6-Phospho-D-gluconate; rate law Competitive inhibition; pH 8, 20 °C; Ki(6-Phospho-D-gluconate) 1.3e-05 ± 1.31e-06 M, Vmax 0.002255 ± 0.000135 mol s^-1 g^-1, concentration(6-Phospho-D-gluconate) 0 to 5.2e-05 M, Km(D-Fructose 6-phosphate) 2.143e-05 ± 2.77e-06 M, concentration(D-Fructose 6-phosphate) 1.05e-05 to 4.2e-05 M, specific enz. activity 2.833e-06 katal l^-1
  D-Fructose 6-phosphate => D-Glucose 6-phosphate; tissue liver; inhibited by 6-Phospho-D-gluconate; rate law Competitive inhibition; pH 8, 25 °C; Ki(6-Phospho-D-gluconate) 2.288e-05 ± 2.75e-06 M, concentration(6-Phospho-D-gluconate) 0 to 9.2e-05 M, Vmax 0.004448 ± 0.0002017 mol s^-1 g^-1, specific enz. activity 2.833e-06 katal l^-1, Km(D-Fructose 6-phosphate) 3.356e-05 ± 4.8e-06 M, concentration(D-Fructose 6-phosphate) 1.7e-05 to 6.8e-05 M
  D-Fructose 6-phosphate => D-Glucose 6-phosphate; tissue liver; inhibited by 6-Phospho-D-gluconate; rate law Competitive inhibition; pH 8, 30 °C; concentration(D-Fructose 6-phosphate) 1.65e-05 to 6.6e-05 M, specific enz. activity 2.833e-06 katal l^-1, Vmax 0.005028 ± 0.0001367 mol s^-1 g^-1, Ki(6-Phospho-D-gluconate) 2.472e-05 ± 1.13e-06 M, Km(D-Fructose 6-phosphate) 3.257e-05 ± 1.98e-06 M, concentration(6-Phospho-D-gluconate) 0 to 0.0001 M
  D-Fructose 6-phosphate => D-Glucose 6-phosphate; tissue liver; inhibited by 6-Phospho-D-gluconate; rate law Competitive inhibition; pH 8, 40 °C; Ki(6-Phospho-D-gluconate) 5.753e-05 ± 4.13e-06 M, specific enz. activity 2.833e-06 katal l^-1, Km(D-Fructose 6-phosphate) 5.333e-05 ± 7.37e-06 M, concentration(D-Fructose 6-phosphate) 2.65e-05 to 0.000106 M, concentration(6-Phospho-D-gluconate) 0 to 0.000232 M, Vmax 0.008983 ± 0.0003467 mol s^-1 g^-1
  D-Fructose 6-phosphate => D-Glucose 6-phosphate; tissue muscle; inhibited by 6-Phospho-D-gluconate; rate law Competitive inhibition; pH 9, 25 °C; Vmax 0.006 ± 0.0002967 mol s^-1 g^-1, concentration(D-Fructose 6-phosphate) 1.4e-05 to 5.6e-05 M, Ki(6-Phospho-D-gluconate) 5.852e-05 ± 8.06e-06 M, concentration(6-Phospho-D-gluconate) 0 to 0.000236 M, specific enz. activity 2.833e-06 katal l^-1, Km(D-Fructose 6-phosphate) 2.828e-05 ± 4.21e-06 M
Geobacillus stearothermophilus: glucose-6-phosphate isomerase (EC 5.3.1.9).
  D-Glucose 6-phosphate => D-Fructose 6-phosphate; rate law Michaelis-Menten; recombinant; pH 7, 30 °C; kcat/Km(D-Glucose 6-phosphate) 5.1e+05 M^-1 s^-1, Km(D-Glucose 6-phosphate) 0.00029 ± 5e-05 M, kcat 150 ± 20 s^-1
  D-Fructose 6-phosphate => D-Glucose 6-phosphate; rate law Michaelis-Menten; recombinant; pH 7; kcat/Km(D-Fructose 6-phosphate) 5.8e+05 M^-1 s^-1, kcat 150 ± 10 s^-1, Km(D-Fructose 6-phosphate) 0.00026 ± 5e-05 M
Geobacillus stearothermophilus: glucose-6-phosphate isomerase (EC 5.3.1.9), pgi1 (P13375). Source: Functions of the conserved anionic amino acids and those interacting with the substrate phosphate group of phosphoglucose isomerase (PMID 11418102).
  D-Fructose 6-phosphate => D-Glucose 6-phosphate; kcat 0.12 ± 0.02 s^-1, Km(D-Fructose 6-phosphate) 0.00027 ± 1e-05 M, kcat/Km(D-Fructose 6-phosphate) 440 M^-1 s^-1
  D-Fructose 6-phosphate => D-Glucose 6-phosphate; Km(D-Fructose 6-phosphate) 0.00025 ± 4e-05 M, kcat 54 ± 10 s^-1, kcat/Km(D-Fructose 6-phosphate) 2.16e+05 M^-1 s^-1
  D-Fructose 6-phosphate => D-Glucose 6-phosphate; kcat 0.024 ± 0.001 s^-1, kcat/Km(D-Fructose 6-phosphate) 50 M^-1 s^-1, Km(D-Fructose 6-phosphate) 0.00049 ± 1e-05 M
  D-Fructose 6-phosphate => D-Glucose 6-phosphate; kcat/Km(D-Fructose 6-phosphate) 4.5 M^-1 s^-1, kcat 0.0045 s^-1, Km(D-Fructose 6-phosphate) 0.001 M
  D-Fructose 6-phosphate => D-Glucose 6-phosphate; kcat 0.36 ± 0.02 s^-1, Km(D-Fructose 6-phosphate) 0.00085 ± 3e-05 M, kcat/Km(D-Fructose 6-phosphate) 420 M^-1 s^-1
  D-Fructose 6-phosphate => D-Glucose 6-phosphate; Km(D-Fructose 6-phosphate) 0.0019 ± 0.0002 M, kcat/Km(D-Fructose 6-phosphate) 5 M^-1 s^-1, kcat 0.01 ± 0.001 s^-1
  D-Fructose 6-phosphate => D-Glucose 6-phosphate; kcat/Km(D-Fructose 6-phosphate) 6.4e+04 M^-1 s^-1, kcat 16 ± 1 s^-1, Km(D-Fructose 6-phosphate) 0.00025 ± 4e-05 M
  D-Fructose 6-phosphate => D-Glucose 6-phosphate; Km(D-Fructose 6-phosphate) 0.00037 ± 1e-05 M, kcat 45 ± 9 s^-1, kcat/Km(D-Fructose 6-phosphate) 1.2e+05 M^-1 s^-1
  D-Fructose 6-phosphate => D-Glucose 6-phosphate; Km(D-Fructose 6-phosphate) 0.01 M, kcat 0.0043 s^-1, kcat/Km(D-Fructose 6-phosphate) 0.43 M^-1 s^-1
  D-Fructose 6-phosphate => D-Glucose 6-phosphate; kcat 7.5 s^-1, Km(D-Fructose 6-phosphate) 0.0016 ± 0.0001 M, kcat/Km(D-Fructose 6-phosphate) 4700 M^-1 s^-1
Geobacillus stearothermophilus: glucose-6-phosphate isomerase (EC 5.3.1.9), pgi1 (P13375). Source: Mutational analysis of the conserved cationic residues of Bacillus stearothermophilus 6-phosphoglucose isomerase (PMID 9826199).
  D-Glucose 6-phosphate => D-Fructose 6-phosphate; Km(D-Glucose 6-phosphate) 0.00053 ± 8e-05 M, kcat 5.2 ± 0.4 s^-1, kcat/Km(D-Glucose 6-phosphate) 9800 M^-1 s^-1
  D-Glucose 6-phosphate => D-Fructose 6-phosphate; Km(D-Glucose 6-phosphate) 0.0003 ± 5e-05 M, kcat 150 ± 10 s^-1, kcat/Km(D-Glucose 6-phosphate) 5e+05 M^-1 s^-1
  D-Glucose 6-phosphate => D-Fructose 6-phosphate; kcat 0.44 ± 0.04 s^-1, Km(D-Glucose 6-phosphate) 0.00033 ± 5e-05 M, kcat/Km(D-Glucose 6-phosphate) 1300 M^-1 s^-1
  D-Glucose 6-phosphate => D-Fructose 6-phosphate; Km(D-Glucose 6-phosphate) 0.00014 ± 2e-05 M, kcat/Km(D-Glucose 6-phosphate) 7900 M^-1 s^-1, kcat 1.1 ± 0.1 s^-1
  D-Glucose 6-phosphate => D-Fructose 6-phosphate; kcat/Km(D-Glucose 6-phosphate) 2800 M^-1 s^-1, Km(D-Glucose 6-phosphate) 0.00036 ± 7e-05 M, kcat 1 ± 0.1 s^-1
  D-Glucose 6-phosphate => D-Fructose 6-phosphate; kcat 0.87 ± 0.07 s^-1, Km(D-Glucose 6-phosphate) 0.00045 ± 6e-05 M, kcat/Km(D-Glucose 6-phosphate) 1900 M^-1 s^-1
  D-Glucose 6-phosphate => D-Fructose 6-phosphate; Km(D-Glucose 6-phosphate) 0.00032 ± 5e-05 M, kcat 0.66 ± 0.04 s^-1, kcat/Km(D-Glucose 6-phosphate) 2100 M^-1 s^-1
  D-Glucose 6-phosphate => D-Fructose 6-phosphate; kcat 0.0011 s^-1, Km(D-Glucose 6-phosphate) 0.00037 M, kcat/Km(D-Glucose 6-phosphate) 3 M^-1 s^-1
  D-Glucose 6-phosphate => D-Fructose 6-phosphate; Km(D-Glucose 6-phosphate) 5.1e-05 ± 1e-05 M, kcat 1.4 ± 0.2 s^-1, kcat/Km(D-Glucose 6-phosphate) 2.7e+04 M^-1 s^-1
Geobacillus stearothermophilus: glucose-6-phosphate isomerase (EC 5.3.1.9), pgi1 (P13375), pgi2 (P13376). Source: Probing the location and function of the conserved histidine residue of phosphoglucose isomerase by using an active site directed inhibitor N-bromoacetylethanolamine phosphate (PMID 10595547).
  D-Fructose 6-phosphate => D-Glucose 6-phosphate; recombinant; pH 7, 30 °C; Km(D-Fructose 6-phosphate) 0.00026 ± 5e-05 M, kcat 150 ± 10 s^-1, kcat/Km(D-Fructose 6-phosphate) 5.8e+05 M^-1 s^-1
  D-Fructose 6-phosphate => D-Glucose 6-phosphate; Km(D-Fructose 6-phosphate) 0.00018 ± 5e-05 M, kcat/Km(D-Fructose 6-phosphate) 5.6e+05 M^-1 s^-1, kcat 100 ± 10 s^-1
  D-Fructose 6-phosphate => D-Glucose 6-phosphate; kcat/Km(D-Fructose 6-phosphate) 240 M^-1 s^-1, Km(D-Fructose 6-phosphate) 0.00038 ± 4e-05 M, kcat 0.09 ± 0.01 s^-1
  D-Fructose 6-phosphate => D-Glucose 6-phosphate; Km(D-Fructose 6-phosphate) 0.018 ± 0.001 M, kcat 5 ± 0.4 s^-1, kcat/Km(D-Fructose 6-phosphate) 280 M^-1 s^-1
  D-Fructose 6-phosphate => D-Glucose 6-phosphate; kcat/Km(D-Fructose 6-phosphate) 520 M^-1 s^-1, kcat 1.1 ± 0.1 s^-1, Km(D-Fructose 6-phosphate) 0.0021 ± 0.0003 M

Reaction: D-Glucose 6-phosphate <-> D-Fructose 6-phosphate (SABIO-RK)